Text mining of the figure suggests these Homo sapiens genes: GSR, GPX1, GPX5

Caption: Summary of the cellular response to oxidative stress in CC4348 (A) and the gpx5 mutant (B). (A) After treatment with RB, the CC348 cells upregulated the ROS detoxification system and inhibited the expression of flagellar associated proteins (FAPs) and selenoproteins (SELPs). (B) When the gpx5 mutant suffered the treatment with RB, expect for the same responses of ROS detoxification system, FAPs and SELPs, several specific responses occurred, such as accelerated the TCA cycle and mETC in mitochondria, repressed genes related to chlorophyll metabolism and photosynthesis, and downregulated iron transporters. Red characters indicate upregulated expression of related proteins or metabolic pathways after RB treatment, while green characters indicate downregulated expression of related proteins or metabolic pathways after RB treatment. Abbreviations: APX, ascorbate peroxidase; ASC, ascorbate; FAPs, flagellar associated proteins; Fd, ferredoxin; FEA1, Fe-assimilating protein 1; FOX1, ferroxidase; FRE, ferrireductase 1; FTR1, ferric ion transporter 1; GPX, glutathione peroxidase; GSR, glutathione reductase; GSH, glutathione; GSSG, oxidized glutathione; IRT2, ferrous ion transporter 2; mETC, mitochondrial electron transfer chain; OPPP, oxidative pentose phosphate pathway; ROS, reactive oxygen species; PRX, peroxiredoxin; PSI/II, photosystem I/II; RB, rose bengal; RuBP, ribulose 1,5-bisphosphate; SELPs, selenoproteins; SOD, superoxide dismutase; TF, transcription factor; TRXh1, thioredoxin h1. SAK1 [] and MBS [] are two cytosolic proteins required for induction of nuclear gene expression responses by 1O2.
Paper: Transcriptomic and Physiological Responses to Oxidative Stress in a Chlamydomonas reinhardtii Glutathione Peroxidase Mutant. Xiaocui Ma, et al. Genes (Basel). 2020 Apr;11(4):463. PMC7230881, Figure 7
Pathway figure: Summary of the cellular response to oxidative stress in CC4348 (A) and the gpx5 mutant (B)
